SynGO synapse annotation of Git1
Organism: Mus musculus
Type: Gene Ontology causal activity model
Rationale: Fig 2 a,b Synaptic Plasticity Is Altered by the Loss of GIT Expression Literal "Figure 2 shows that at all frequencies tested there was a significant reduction in the PPR in both the Git1-/- or Git1-/-Git2-/- calyces, but not the Git2-/- Fig 2c,d GIT1 regulates frequency dependent synaptic plasticity. Literal "We found an increase in the rate of onset of depression and lower steady state levels with the loss of GIT1 alone, and this amount of depression was not increased with loss of both GIT1 and GIT2 together 10/11/2017 Pim - Git1 was deleted in the presynapse specifically, but GIT2 was a global KO.. Experimental description: All the experiments were done in mice Literal "Afferent fiber stimulation and presynaptic recordings were performed as previously described on P16-21 mice"
Gene products: Git1

Annotated activities:
1. activity of Git1 [PMID 26637799]
   part of: regulation of synaptic vesicle exocytosis (occurs in calyx of Held) [PMID 26637799]